Alpha-ribazole biosynthesis in Geobacter sulfurreducens (strain ATCC 51573 / DSM 12127 / PCA)

Class: Nucleoside biosynthesis

Sub-pathway: alpha-ribazole from 5,6-dimethylbenzimidazole
Step 1 of 2: Nicotinate-nucleotide--dimethylbenzimidazole phosphoribosyltransferase, gene cobT (GSU3009), UniProt Q748J3, EC 2.4.2.21
  5,6-dimethylbenzimidazole + nicotinate beta-D-ribonucleotide = alpha-ribazole 5'-phosphate + nicotinate + H(+) [RHEA:11196]
  Evidence for the pathway: by sequence model
